Organism: Mus musculus
Source: TRRUST v2
Content: regulatory links found by sentence-based text mining and checked by hand

Repressed targets (1):
- Nelfcd (negative elongation factor complex member C/D, Th1l): PMID 23487424

Transcription factor: Havcr2 (hepatitis A virus cellular receptor 2)
